Complex: CCND1-ESR1-NCOA1 complex
Species: Homo sapiens
Database: CORUM
Description: By acting as a bridging factor between ESR1 and NCOA1, cyclin D1 (CCND1) can recruit the NCOA1 coactivator to ESR1 in the absence of ligand. Cyclin D1 competes with BRCA1, which represses ESR1 transactivation, for binding to hinge region of ESR1.
Functions: nucleus; response to estradiol; cellular response to hormone stimulus; positive regulation of DNA-templated transcription
Drugs: Using luciferase reporter gene experiments in COS-7 cells, it was shown that estradiol (E2) increases the activity of the CCND1-ESR1-NCOA1 complex (PMID: 9832502).
Cell line: in vitro
Purification: coimmunoprecipitation; gst pull down
Reference: PMID 9832502

Subunits (3):
- CCND1 (cyclin D1): G1/S-specific cyclin-D1
- ESR1 (estrogen receptor 1): Estrogen receptor
- NCOA1 (nuclear receptor coactivator 1): Nuclear receptor coactivator 1
